Candidate Homo sapiens genes, from OCR of the figure and alias matching: MAL, SRF, RHOA, RHO, ILK
Candidate Mus musculus genes, from OCR of the figure and alias matching: Mal, Srf, Rhoa, Rho, Ilk

Caption: Diagram of the molecular pathway of the mechano-induction of tenascin-C. Mechanical strain activates RhoA in fibroblasts, depending on fibronectin, integrin β 1 and integrin-linked kinase (ILK), which causes the reduction of monomeric G-actin by inducing actin assembly and stress fiber formation. Depletion of the G-actin pool frees MAL/myocardin-related transcription factor-A (MRTF-A)/megakaryoblastic leukemia-1 (MKL1) to enter the nucleus, which induces TNC expression partly depending on serum response factor (SRF). Meanwhile, TNC binds fibronectin at the syndecan-4 binding sites and interferes with fibronectin-mediated RhoA activation, and finally suppresses TNC transcription. Adapted from Asparuhova et al. (), Imanaka-Yoshida et al. ().
Paper: Tenascin-C and mechanotransduction in the development and diseases of cardiovascular system. Kyoko Imanaka-Yoshida, et al. Front Physiol. 2014;5:283. PMC4114189, F1
Pathway figure: Molecular pathway of the mechano-induction of tenascin-C
